iCN718: GLYCOLATE transport
Organism: Acinetobacter baumannii AYE
1 reaction.

- Glycolate C2H3O3 [extracellular space] -> Glycolate C2H3O3 [cytosol]. Glycolate transport via diffusion, no gene assigned.